MNXR180642: spectral decomposition of red LED array (653nm)

Reaction: 870.291149592 Photon (608 to 666 nm, orange/red) [side 1] + 274.325356868 Photon (659 to 684 nm, red) [side 1] + 195.494060752 Photon (662 to 691 nm, red) [side 1] = 1000 Photon (380 to 750 nm, visible spectrum) [side 2]
Not balanced or not checked. Transport between compartments.
Compounds:
- Photon (608 to 666 nm, orange/red) (MNXM145673; biggM:photon646)
- Photon (659 to 684 nm, red) (MNXM145690; biggM:photon673)
- Photon (662 to 691 nm, red) (MNXM145691; biggM:photon680)
- Photon (380 to 750 nm, visible spectrum) (MNXM145712; biggM:photonVis)

The same reaction in each source database:
- ModelSEED rxn34339 (spectral decomposition of red LED array (653nm); R_PRISM_red_LED_array_653nm): photon (380 to 750 nm, visible spectrum) [outside] = 0.870291149592 photon (608 to 666 nm, orange/red) [inside] + 0.274325356868 photon (659 to 684 nm, red) [inside] + 0.195494060752 photon (662 to 691 nm, red) [inside]
